Lrit3 (MGI:MGI:2685267)
Organism: Mus musculus
Type: Gene Ontology causal activity model

Annotated activities:
- Lrit3 acts causally upstream of or within visual perception [PMID 24598786]
- Lrit3 has no recorded molecular function [GO_REF:0000015]
Other statements:
- Lrit3 has no recorded location [GO_REF:0000015]